ModelSEED biochemistry: compounds

a lipid-linked alpha(1->3)-D-mannosyl-D-mannose-oligosaccharide (cpd44921): MetaCyc Lipid-linked-13-mannosyl-mannose-oligos
a prenylated saccharide (cpd44922): synonyms a prenylated glycan; MetaCyc Prenylated-Glycans
an alpha(1,5)-L-arabinan with alpha(1,2) branching (cpd44923): formula C35H56O29R2, charge 0; SMILES *OC[C@@H]1O[C@@H](OC[C@@H]2O[C@@H](OC[C@@H]3O[C@@H](OC[C@@H]4O[C@@H](OC[C@@H]5O[C@@H](OC[C@@H]6O[C@@H](O*)[C@H](O)[C@H]6O)[C@H](O)[C@H]5O)[C@H](O[C@@H]5O[C@@H](CO)[C@H](O)[C@H]5O)[C@H]4O)[C@H](O)[C@H]3O)[C@H](O)[C@H]2O)[C@H](O)[C@H]1O; MetaCyc Alpha-1-2-Branched-Arabinans
a nascent peptidoglycan (E. faecium, tetrapeptide) (cpd44925): formula C135H221N20O45P2R, charge -2; SMILES *O[C@H]1[C@H](O)[C@@H](NC(C)=O)[C@H](O[C@H]2[C@H](O[C@H](C)C(=O)N[C@@H](C)C(=O)N[C@H](CCC(=O)N[C@@H](CCCCNC(=O)C[C@@H]([NH3+])C(N)=O)C(=O)N[C@H](C)C(=O)[O-])C(N)=O)[C@@H](NC(C)=O)[C@H](O[C@H]3[C@H](O)[C@@H](NC(C)=O)[C@H](O[C@H]4[C@H](O[C@H](C)C(=O)N[C@@H](C)C(=O)N[C@H](CCC(=O)N[C@@H](CCCCNC(=O)C[C@@H]([NH3+])C(N)=O)C(=O)N[C@H](C)C(=O)[O-])C(N)=O)[C@@H](NC(C)=O)[C@@H](OP(=O)([O-])OP(=O)([O-])OC/C=C(/C)CC/C=C(/C)CC/C=C(/C)CC/C=C(/C)CC/C=C(/C)CC/C=C(/C)CC/C=C(/C)CC/C=C(/C)CC/C=C(\C)CC/C=C(\C)CCC=C(C)C)O[C@@H]4CO)O[C@@H]3CO)O[C@@H]2CO)O[C@@H]1CO; MetaCyc CPD-24787; reaction: a peptidoglycan internal segment (E. faecium, tetrapeptide) + a nascent peptidoglycan (E. faecium, tetrapeptide) <=> D-Alanine + a peptidoglycan tetramer with L,D cross-links (L-lys-D-Asn-L-Lys) (rxn59370)
a carrageenan (cpd44926): formula C24H34O21R8, charge 0; SMILES *OC[C@H]1O[C@H](O*)[C@H](O*)[C@@H](O)[C@H]1O[C@@H]1O[C@H](CO)[C@H](O*)[C@H](O[C@H]2O[C@H](CO*)[C@H](O[C@@H]3O[C@H](CO)[C@H](O*)[C@H](O*)[C@H]3O)[C@H](O)[C@H]2O*)[C@H]1O; MetaCyc Carrageenans
a nascent peptidoglycan (E. faeciums) (cpd44927): formula C141H231N22O47P2R, charge -2; SMILES *O[C@H]1[C@H](O)[C@@H](NC(C)=O)[C@H](O[C@H]2[C@H](O[C@H](C)C(=O)N[C@@H](C)C(=O)N[C@H](CCC(=O)N[C@@H](CCCCNC(=O)C[C@@H]([NH3+])C(N)=O)C(=O)N[C@H](C)C(=O)N[C@H](C)C(=O)[O-])C(N)=O)[C@@H](NC(C)=O)[C@H](O[C@H]3[C@H](O)[C@@H](NC(C)=O)[C@H](O[C@H]4[C@H](O[C@H](C)C(=O)N[C@@H](C)C(=O)N[C@H](CCC(=O)N[C@@H](CCCCNC(=O)C[C@@H]([NH3+])C(N)=O)C(=O)N[C@H](C)C(=O)N[C@H](C)C(=O)[O-])C(N)=O)[C@@H](NC(C)=O)[C@@H](OP(=O)([O-])OP(=O)([O-])OC/C=C(/C)CC/C=C(/C)CC/C=C(/C)CC/C=C(/C)CC/C=C(/C)CC/C=C(/C)CC/C=C(/C)CC/C=C(/C)CC/C=C(\C)CC/C=C(\C)CCC=C(C)C)O[C@@H]4CO)O[C@@H]3CO)O[C@@H]2CO)O[C@@H]1CO; MetaCyc CPD-24788; reaction: a peptidoglycan internal segment (E. faecium, tetrapeptide) + a nascent peptidoglycan (E. faeciums) <=> D-Alanine + a peptidoglycan with D,D cross-link (E. faecium) (rxn57237)
a carrageenose (cpd44928): formula C24H30O19R8, charge 0; SMILES *O[C@H]1O[C@@H]2CO[C@@H]([C@H]2O[C@@H]2O[C@H](CO)[C@H](O*)[C@H](O[C@H]3O[C@@H]4CO[C@@H]([C@H]4O[C@@H]4O[C@H](CO)[C@H](O*)[C@H](O*)[C@H]4O*)[C@H]3O*)[C@H]2O*)[C@H]1O*; MetaCyc Carrageenoses
an agaran (cpd44929): formula C24H36O21R6, charge 0; SMILES *OC[C@@H]1O[C@@H](O[C@H]2[C@@H](O)[C@@H](CO)O[C@@H](O[C@H]3[C@@H](O)[C@H](O)[C@H](O*)O[C@H]3CO*)[C@@H]2O*)[C@@H](O)[C@H](O)[C@@H]1O[C@@H]1O[C@H](CO)[C@H](O)[C@H](O*)[C@H]1O*; MetaCyc Agarans
a methyl farnesoate (cpd44930): formula C16H26O2, charge 0, mass 250.38; SMILES COC(=O)C=C(C)CCC=C(C)CCC=C(C)C; InChIKey NWKXNIPBVLQYAB-UHFFFAOYSA-N; synonyms a 2,6,10-Dodecatrienoic acid, 3,7,11-trimethyl-, methyl ester; a farnesenic acid, methyl ester; a farnesoic acid methyl ester; a farnesyl methyl ester; a methyl 3,7,11-trimethyl-2,6,10-dodecatrienoate; a methyl farnesate; a methyl farnesylate; MetaCyc Methyl-Farnesoates
a galactoglucomannan (cpd44932): formula C30H50O26R2, charge 0; SMILES *O[C@@H]1O[C@H](CO)[C@@H](O[C@@H]2O[C@H](CO[C@H]3O[C@H](CO)[C@H](O)[C@H](O)[C@H]3O)[C@@H](O[C@@H]3O[C@H](CO)[C@@H](O[C@@H]4O[C@H](CO)[C@@H](O*)[C@H](O)[C@H]4O)[C@H](O)[C@H]3O)[C@H](O)[C@@H]2O)[C@H](O)[C@@H]1O; synonyms GGM; MetaCyc Galactoglucomannans
a galactomannan (cpd44933): formula C31H52O25R2, charge 0; SMILES *O[C@@H]1O[C@H](CO)[C@@H](O[C@@H]2O[C@H](CO[C@H]3O[C@H](CC)[C@H](O)[C@H](O)[C@H]3O)[C@@H](O[C@@H]3O[C@H](CO)[C@@H](O[C@@H]4O[C@H](CO)[C@@H](O*)[C@H](O)[C@@H]4O)[C@H](O)[C@@H]3O)[C@H](O)[C@@H]2O)[C@H](O)[C@@H]1O; synonyms GaM; MetaCyc Galactomannans
a plant arabinogalactan (cpd44934): MetaCyc Plant-Arabinogalactans
a ceramide EOS (cpd44935): formula C25H42NO5R2, charge 0; SMILES */C=C/[C@@H](O)[C@H](CO)NC(=O)C*OC(=O)CCCCCCC/C=C\C/C=C\CCCCC; synonyms a Cer 1; a ceramide 1; an esterified omega-hydroxyacyl-sphingosine; MetaCyc Ceramide-EOS; reaction: O2 + a ceramide EOS <=> a 9R-HPODE-esterified omega-hydroxyacyl-sphingosine (rxn60200)
a 2-hexadecenoate (cpd44936): synonyms 16:1delta2; 2-hexadecenoic acid; MetaCyc 2-HEXADECENOATES
a graminan (cpd44938): MetaCyc Graminans
a ceramide EOdS (cpd44939): formula C23H40NO5R2, charge 0; SMILES *[C@@H](O)[C@H](CO)NC(=O)C*OC(=O)CCCCCCC/C=C\C/C=C\CCCCC; synonyms a Cer 12; a ceramide 12; MetaCyc Ceramide-EOdS
a ceramide EOH (cpd44940): formula C26H44NO6R2, charge 0; SMILES *[C@@H](O)/C=C/[C@@H](O)[C@H](CO)NC(=O)C*OC(=O)CCCCCCC/C=C\C/C=C\CCCCC; synonyms a Cer 4; a ceramide 4; MetaCyc Ceramide-EOH
a ceramide EOP (cpd44942): formula C24H42NO6R2, charge 0; SMILES *[C@@H](O)[C@@H](O)[C@H](CO)NC(=O)C*OC(=O)CCCCCCC/C=C\C/C=C\CCCCC; synonyms a Cer 9; a ceramide 9; MetaCyc Ceramide-EOP
a maltose phosphate (cpd44943): MetaCyc Maltose-phosphates
a poly[(R)-3-hydroxynonanoate] (cpd44944): formula C27H48O7R, charge -1; SMILES *O[C@H](CCCCCC)CC(=O)O[C@H](CCCCCC)CC(=O)O[C@H](CCCCCC)CC(=O)[O-]; synonyms polyhydroxynonanoate; MetaCyc POLY-OH-NON-N
a disaccharide phosphate (cpd44945): MetaCyc Disaccharide-phosphates
an aldonic acid phosphate (cpd44946): MetaCyc Aldonic-acid-phosphates
a phenolphthiodiolone A (cpd44947): formula C31H54O4R, charge 0; SMILES CCC(=O)[C@@H](C)CCCC[C@@H](O)C[C@H](O)CCCCCCCCCCCCC*c1ccc(O)cc1; MetaCyc Phenolphthiodiolone-A
a phenolphthiodiolone B (cpd44948): formula C30H52O4R, charge 0; SMILES CC(=O)[C@@H](C)CCCC[C@@H](O)C[C@H](O)CCCCCCCCCCCCC*c1ccc(O)cc1; MetaCyc Phenolphthiodiolone-B
tranylcypromine (cpd44949): formula C9H12N, charge 1, mass 133.193; SMILES [NH3+]C1CC1c1ccccc1; InChIKey AELCINSCMGFISI-UHFFFAOYSA-O; synonyms Jatrosom; Parnate; MetaCyc CPD-17677
a fucan (cpd44950): MetaCyc Fucan
a denuded peptidoglycan (cpd44951): formula C38H58N4O25R2, charge -2; SMILES *O[C@@H]1O[C@H](CO)[C@@H](O[C@@H]2O[C@H](CO)[C@@H](O[C@@H]3O[C@H](CO)[C@@H](O[C@@H]4O[C@H](CO)[C@@H](O*)[C@H](O)[C@H]4NC(C)=O)[C@H](O[C@H](C)C(=O)[O-])[C@H]3NC(C)=O)[C@H](O)[C@H]2NC(C)=O)[C@H](O[C@H](C)C(=O)[O-])[C@H]1NC(C)=O; synonyms [GlcNAc-(1 -> 4)-MurNAc]n; a peptidoglycan with cleaved peptide; peptide-free peptidoglycan; MetaCyc a-denuded-peptidoglycan
1,6-anhydro-MurNAc-tetrapeptide (cpd44952): formula C28H44N6O13R, charge -1; SMILES *C([NH3+])CCC[C@H](NC(=O)CC[C@@H](NC(=O)[C@H](C)NC(=O)[C@@H](C)O[C@H]1[C@H](O)C2COC(O2)[C@@H]1NC(C)=O)C(=O)[O-])C(=O)N[C@H](C)C(=O)[O-]; synonyms 1,6-anhydrous-N-Acetylmuramoyl-tetrapeptide; MetaCyc 1-6-anhydro-MurNAc-tetrapeptide
a red algal galactan (cpd44953): MetaCyc Red-Alage-Galactans
1,6-anhydro-MurNAc-pentapeptide (cpd44954): formula C31H49N7O14R, charge -1; SMILES *C([NH3+])CCC[C@H](NC(=O)CC[C@@H](NC(=O)[C@H](C)NC(=O)[C@@H](C)O[C@H]1[C@H](O)C2COC(O2)[C@@H]1NC(C)=O)C(=O)[O-])C(=O)N[C@H](C)C(=O)N[C@H](C)C(=O)[O-]; MetaCyc 1-6-anhydro-MurNAc-pentapeptide
beta-D-mannosyl-(1->4)-beta-D-glucuronosyl-(1->2)-alpha-D-mannosyl-(1->3)-[xanthan polymer backbone] (cpd44955): formula C14H18O12R, charge -1; SMILES *O[C@H]1O[C@H](COC(C)=O)[C@@H](O)[C@H](O)[C@@H]1O[C@@H]1OC(C(=O)[O-])=C[C@H](O)[C@H]1O; synonyms a xanthan side-chain; MetaCyc Deoxy-GlcA-Man-Xanthan-Backbone; reaction: beta-D-mannosyl-(1->4)-beta-D-glucuronosyl-(1->2)-alpha-D-mannosyl-(1->3)-[xanthan polymer backbone] <=> D-Mannose + beta-D-mannosyl-(1->4)-beta-D-glucuronosyl-(1->2)-alpha-D-mannosyl-(1->3)-[xanthan polymer backbone] (rxn59171)
a dolichyl beta-glucuronosyl-(1->4)-beta-D-glucosyl phosphate (cpd44956): formula C92H149O15P, charge -2, mass 1526.154; SMILES CC(C)=CCC/C(C)=C/CC/C(C)=C/CC/C(C)=C\CC/C(C)=C\CC/C(C)=C\CC/C(C)=C\CC/C(C)=C\CC/C(C)=C\CC/C(C)=C\CC/C(C)=C\CC/C(C)=C\CC/C(C)=C\CC/C(C)=C\CC/C(C)=C\CCC(C)CCOP(=O)([O-])O[C@@H]1O[C@H](CO)[C@@H](O[C@@H]2O[C@H](C(=O)[O-])[C@@H](O)[C@H](O)[C@H]2O)[C@H](O)[C@H]1O; InChIKey RAPXLYSVNPSQSB-GMXATICOSA-L; MetaCyc DolP-glucose-glucuronate
Rhizobium leguminosarum bv. trifolii exopolysaccharide repeat unit (cpd44957): formula C56H80O48, charge -4, mass 1521.219; SMILES CC(=O)O[C@H]1[C@H](O[C@H]2[C@H](O)[C@@H](O)[C@H](O)O[C@@H]2CO)O[C@H](C(=O)[O-])[C@@H](O[C@@H]2O[C@H](C(=O)[O-])[C@@H](O[C@H]3O[C@H](CO[C@@H]4O[C@H](CO)[C@@H](O[C@@H]5O[C@H](CO)[C@@H](O[C@@H]6O[C@@H]7CO[C@@](C)(C(=O)[O-])O[C@H]7[C@H](O[C@@H]7O[C@@H]8CO[C@@](C)(C(=O)[O-])O[C@@H]8[C@H](O)[C@H]7O)[C@H]6O)[C@H](O)[C@H]5O)[C@H](O)[C@H]4O)[C@@H](O)[C@H](O)[C@H]3O)[C@H](O)[C@H]2O)[C@@H]1O; InChIKey YVOWIPNKRKZYNH-CMONHDOXSA-J; MetaCyc CPD-13839
beta-D-mannosyl-(1->4)-beta-D-glucuronosyl-(1->2)-alpha-D-mannosyl-(1->3)-[xanthan polymer backbone] (cpd44958): formula C20H30O18R, charge -1; SMILES *O[C@H]1O[C@H](COC(C)=O)[C@@H](O)[C@H](O)[C@@H]1O[C@@H]1O[C@H](C(=O)[O-])[C@@H](O[C@@H]2O[C@H](CO)[C@@H](O)[C@H](O)[C@@H]2O)[C@H](O)[C@H]1O; MetaCyc Xanthan-Side-Chain; reaction: beta-D-mannosyl-(1->4)-beta-D-glucuronosyl-(1->2)-alpha-D-mannosyl-(1->3)-[xanthan polymer backbone] <=> D-Mannose + beta-D-mannosyl-(1->4)-beta-D-glucuronosyl-(1->2)-alpha-D-mannosyl-(1->3)-[xanthan polymer backbone] (rxn59171)
H. pylori lipopolysaccharide (cpd44959): formula C255H445N7O153P, charge -1, mass 6088.248; SMILES CCCCCCCCCCCCCCCCCC(=O)O[C@H](CCCCCCCCCCCCC)CC(=O)N[C@H]1[C@H](OC[C@H]2O[C@H](OP(=O)([O-])OCC[NH3+])[C@H](NC(=O)C[C@H](O)CCCCCCCCCCCCCCC)[C@@H](OC(=O)C[C@H](O)CCCCCCCCCCCCC)[C@@H]2O)O[C@H](CO[C@]2(C(=O)[O-])C[C@@H](O)[C@@H](O[C@H]3O[C@H]([C@@H](O)CO)[C@@H](O)[C@H](O[C@H]4O[C@H]([C@H](O)CO)[C@@H](O)[C@H](O)[C@@H]4O[C@H]4O[C@H]([C@H](O)CO[C@@H]5O[C@H](CO)[C@H](O[C@H]6O[C@H](CO)[C@@H](O)[C@H](O)[C@H]6O)[C@H](O)[C@H]5O)[C@@H](O)[C@H](O)[C@@H]4O[C@H]4O[C@H](CO)[C@@H](O)[C@H](O[C@H]5O[C@@H](C)[C@@H](O)[C@@H](O[C@H]6O[C@H]([C@@H](CO)O[C@H]7O[C@H](CO[C@H]8O[C@H](CO[C@H]9O[C@H](CO)[C@@H](O)[C@H](O[C@H]%10O[C@H](CO)[C@@H](O)[C@H](O[C@H]%11O[C@H]([C@H](O)CO)[C@@H](O)[C@H](O[C@H]%12O[C@H]([C@H](O)CO)[C@@H](O)[C@H](O[C@H]%13O[C@H]([C@H](O)CO)[C@@H](O)[C@H](O)[C@@H]%13O[C@H]%13O[C@H](CO)[C@@H](O[C@@H]%14O[C@H](CO)[C@H](O)[C@H](O)[C@H]%14O[C@H]%14O[C@H](CO)[C@@H](O[C@@H]%15O[C@H](CO)[C@H](O)[C@H](O[C@@H]%16O[C@H](CO)[C@@H](O[C@@H]%17O[C@H](CO)[C@H](O)[C@H](O)[C@H]%17O[C@@H]%17O[C@@H](C)[C@@H](O)[C@@H](O)[C@@H]%17O)[C@H](O[C@@H]%17O[C@@H](C)[C@@H](O)[C@@H](O)[C@@H]%17O)[C@H]%16NC(C)=O)[C@H]%15O)[C@H](O[C@@H]%15O[C@@H](C)[C@@H](O)[C@@H](O)[C@@H]%15O)[C@H]%14NC(C)=O)[C@H](O[C@@H]%14O[C@@H](C)[C@@H](O)[C@@H](O)[C@@H]%14O)[C@H]%13NC(C)=O)[C@@H]%12O)[C@@H]%11O)[C@H]%10O)[C@H]9O)[C@@H](O)[C@H](O)[C@H]8O)[C@@H](O)[C@H](O)[C@H]7O)[C@@H](O)[C@H](O)[C@@H]6O)[C@@H]5O)[C@H]4NC(C)=O)[C@@H]3O)[C@@H]([C@H](O)CO)O2)[C@@H](O)[C@@H]1O; InChIKey RSVVTDDJHYGANQ-QNWNLFTPSA-M; synonyms H. pylori LPS; MetaCyc H-pylori-LPS; reaction: Helicobacter pylori O-antigen + H. pylori core oligosaccharide-lipid A <=> H+ + Bactoprenyl diphosphate + H. pylori lipopolysaccharide (rxn59685)
a deep rough form lipopolysaccharide (cpd44960): MetaCyc A-DEEP-ROUGH-FORM-LIPOPOLYSACCHARIDE
a hepta-acylated lipopolysaccharide (cpd44961): MetaCyc a-hepta-acylated-lipopolysaccharide